A biochemical reaction

Equation:
Ferrocytochrome c + Fe3+ <=> Ferricytochrome c + Fe2+

Compounds:
* Ferricytochrome c (C00125, C42H44FeN8O8S2R4)
* Ferrocytochrome c (C00126, C42H44FeN8O8S2R4)
* Fe2+ (C14818, Fe)
* Fe3+ (C14819, Fe)

Substrate-product pairs:
* Ferricytochrome c / Ferrocytochrome c (RC00016)
* Fe2+ / Fe3+ (RC02758)

Name of this reaction: ferrocytochrome-c:Fe3+ oxidoreductase
KEGG reaction R05318

Enzymes:
* iron---cytochrome-c reductase (EC 1.16.2.1)

Cross-references:
* RHEA: 15620
